Organism: Homo sapiens
Category: Metabolite Pathway / Metabolic

Summary:
Phosphatidylethanolamines (PE) are a class of phospholipids that incorporate a phosphoric acid headgroup into a diacylglycerol backbone. They are the second most abundant phospholipid in eukaryotic cell membranes, and contrary to phosphatidylcholine, it is concentrated with phosphatidylserine in the cell membrane's inner leaflet. In Homo sapiens, there exist two phosphatidylethanolamine biosynthesis pathways. In the visualization, all enzymes that are dark green in colour are membrane-localized. The first pathway synthesizes phosphatidylethanolamine from ethanolamine via the Kennedy pathway. First, the cytosol-localized enzyme choline/ethanolamine kinase catalyzes the conversion of choline into phosphocholine. Second, choline-phosphate cytidylyltransferase, localized to the endoplasmic reticulum membrane, catalyzes the conversion of phosphocholine to CDP-choline. Last, choline/ethanolaminephosphotransferase catalyzes phosphatidylcholine biosynthesis from CDP-choline. It requires either magnesium or manganese ions as cofactors. Phosphatidylethanolamine is also synthesized from phosphatidylserine at the mitochondrial inner membrane by phosphatidylserine decarboxylase. Phosphatidylserine, itself, is synthesized using a base-exchange reaction with phosphatidylcholine. This reaction is catalyzed by phosphatidylserine synthase which is located in the endoplasmic reticulum membrane.

Proteins:
Phosphatidylserine synthase 1 (PTDSS1, P48651); Phosphatidylserine decarboxylase proenzyme (PISD, Q9UG56); Ethanolamine-phosphate cytidylyltransferase (PCYT2, Q99447); Choline/ethanolaminephosphotransferase 1 (CEPT1, Q9Y6K0); Choline kinase alpha (CHKA, P35790)

Metabolites:
Adenosine diphosphate; Adenosine triphosphate; CDP-Ethanolamine; Carbon dioxide; Choline; Cytidine monophosphate; Cytidine triphosphate; DG(9D5/11D5/0:0); Ethanolamine; Hydrogen Ion; L-Serine; O-Phosphoethanolamine; PC(9D5/11D5); PE(9D5/11D5); PS(9D5/11D5); Pyrophosphate

Reactions:
1. PC(9D5/11D5) + L-Serine => Choline + PS(9D5/11D5); catalysed by Phosphatidylserine synthase 1 (PTDSS1); EC 2.7.8.-
2. PS(9D5/11D5) => PE(9D5/11D5) + Carbon dioxide; catalysed by Phosphatidylserine decarboxylase proenzyme (PISD)
3. Ethanolamine + Adenosine triphosphate => Adenosine diphosphate + Hydrogen Ion + O-Phosphoethanolamine; catalysed by Choline kinase alpha (CHKA); EC 2.7.1.82
4. Cytidine triphosphate + O-Phosphoethanolamine => CDP-Ethanolamine + Pyrophosphate; catalysed by Ethanolamine-phosphate cytidylyltransferase (PCYT2); EC 2.7.7.14
5. DG(9D5/11D5/0:0) + CDP-Ethanolamine => Cytidine monophosphate + PE(9D5/11D5); catalysed by Choline/ethanolaminephosphotransferase 1 (CEPT1)

Linked pathways:
Phosphatidylcholine Biosynthesis via PC(9D5/11D5)

References:
PMID 22791820, PMID 10893425, PMID 19915674, PMID 1618328, PMID 16554811, PMID 15489334, PMID 9083101, PMID 14702039

Pathway: Phosphatidylethanolamine Biosynthesis PE(9D5/11D5) (SMP0030359, PW031241)